NS-5 (cpd17502) in ModelSEED biochemistry

formula C11H16N2O3S, charge 0; SMILES CC[C@H]1C(=O)N2C(C(=O)[O-])=C(SCC[NH3+])C[C@H]12; InChIKey PSJNLRROOZKIHF-RNFRBKRXSA-N

Synonyms: 8-Dehydroxythienamycin; 8-Deshydroxythienamycin; Deshydroxythienamycin

KEGG C17368

Formed in:
- C20819 => 2 H+ + NS-5 (rxn40474)
Consumed in:
- NS-5 => Thienamycin (rxn40475)